Biological actions of isoprenoids
PLEIOTROPIC EFFECTS OF STATINS. James K. Liao, et al. Annu Rev Pharmacol Toxicol. ;45:89-118. PMC2694580, Figure 2

Biological actions of isoprenoids. Diagram of cholesterol biosynthesis pathway showing the effects of inhibition of HMG-CoA reductase by statins. Decrease in isoprenylation of signaling molecules, such as Ras, Rho, and Rac, leads to modulation of various signaling pathways. BMP-2: bone morphogenetic protein-2; eNOS: endothelial nitric oxide synthase; t-PA: tissue-type plasminogen activator; ET-1: endothelin-1; PAI-1: plasminogen activator inhibitor-1.

Possible Homo sapiens genes, matched automatically to the figure's text: BMP2, RHOA, RAC1, CDC42
